Category: Dynein regulatory complex
Organism: Homo sapiens
Source: HGNC, mainclass

Members (11):
- CCDC65, DRC1, DRC3, DRC7, EFCAB2, FBXL13, GAS8, IQCA1, IQCD, IQCG, TCTE1